CEBPZ (CCAAT enhancer binding protein zeta)
Homo sapiens, OmniPath curated transcription factor targets

Targets, with the resources that list them (8):
- APC (APC regulator of Wnt signaling pathway): CollecTRI, DoRothEA, TRRUST; PMID 15087381
- COL11A1 (collagen type XI alpha 1 chain): CollecTRI, DoRothEA, DoRothEA-A, HTRI, HTRIdb, TRRUST; PMID 12805369
- COL1A2 (collagen type I alpha 2 chain): CollecTRI, DoRothEA, ExTRI, TRRUST; PMID 3733754, 8910550
- ERO1A (endoplasmic reticulum oxidoreductase 1 alpha): KEGG
- GZMB (granzyme B): CollecTRI, DoRothEA, TRRUST; PMID 9857074
- MLH1 (mutL homolog 1): CollecTRI, DoRothEA, DoRothEA-A, HTRI, HTRIdb, TRRUST; PMID 11704838
- SOX9 (SRY-box transcription factor 9): CollecTRI, DoRothEA, DoRothEA-A, HTRI, HTRIdb, NTNU.Curated, TRRUST; PMID 15908194
- THBS1 (thrombospondin 1): CollecTRI, DoRothEA, HTRI, HTRIdb; PMID 18275041
